A compound

Properties
* Formula: C6H11O10P
* Exact mass: 274.0090
* Mol weight: 274.12

Reactions
* 6-Phospho-D-gluconate + NAD+ <=> this compound + NADH + H+ (R02032, EC 1.1.1.43)
* 6-Phospho-D-gluconate + NADP+ <=> this compound + NADPH + H+ (R02034, EC 1.1.1.43)
* ATP + 2-Keto-D-gluconic acid <=> ADP + this compound (R02658, EC 2.7.1.13)

Pathways
* Pentose phosphate pathway (map00030)
* Metabolic pathways (map01100)
* Microbial metabolism in diverse environments (map01120)

The compound described above: 6-Phospho-2-dehydro-D-gluconate
KEGG compound C01218
Also called: 2-Dehydro-D-gluconate 6-phosphate

Cross-references
* PubChem: 4440
* ChEBI: 2229
* J-GLOBAL: J2.731.896G
